Organism: Bacillus subtilis 168
Source: SubtiWiki functional category

Genes and their functions:
- melA (BSU_30300): utilization of melibiose and raffinose family oligosaccharides (raffinose, stachyose)
   product: alpha-galactosidase
   EC: 3.2.1.22
   reaction: Hydrolysis of terminal, non-reducing alpha-D-galactose residues in alpha-D-galactosides, including galactose oligosaccharides, galactomannans and galactolipids (according to UniProt)
   cofactors: NAD+ [PMID 31138628]; Mn2+ [PMID 31138628]
   kinetics: KM for melibiose: 10 mM [PMID 31138628]; KM for raffinose: 25 mM [PMID 31138628]
- melC (BSU_30290): uptake of melibiose and raffinose
   product: sugar ABC transporter
   localization: cell membrane [PMID 10092453]
- melD (BSU_30280): uptake of melibiose and raffinose
   product: ABC transporter (permease)
   localization: cell membrane [PMID 10092453]
- melE (BSU_30270): uptake of melibiose and raffinose
   product: ABC transporter (binding protein)
   reaction: binding of melibiose and raffinose [PMID 31138628]
   localization: extracellular (signal peptide), associated to the cell membrane (via melC-melD) [PMID 18957862, 10092453]
- melR (BSU_30260): regulation of melibiose utilization
   product: transcriptional regulator (LacI family)
   reaction: represses the the melR-melE-melD-melC-melA operon in the absence of melibiose or raffinose [PMID 31138628]
- msmX (BSU_38810): uptake of maltodextrin, melibiose (probably), and galactooligosaccharides
   product: multiple sugar ABC transporter (ATP-binding protein)

The category is: Utilization of melibiose

Parent categories: Metabolism > Carbon metabolism > Utilization of specific carbon sources
